Organism: Saccharomyces cerevisiae S288C

Components:
- tetra-mu3-sulfido-tetrairon (CHEBI:49883)
- IBA57 (Iron-sulfur cluster assembly factor IBA57, mitochondrial, UniProt P47158)
- ISA1 (Iron-sulfur assembly protein 1, UniProt Q07821)
- ISA2 (Iron-sulfur assembly protein 2, UniProt Q12425)

Evidence: biological system reconstruction evidence based on inference from background scientific knowledge used in manual assertion (ECO:0005547)
References: PMID 21987576, PMID 31531508

Complex: ISA1-ISA2-IBA57 mitochondrial iron-sulfur protein assembly complex
Complex Portal accession: CPX-2723

Assembles [4Fe-4S] clusters from reductive coupling of two [2Fe-2S] clusters received from GLRX5 homodimers (CPX-6957). The [4Fe-4S] clusters can then be inserted into mitochondrial [4Fe-4S]-requiring proteins.

Properties: Reductive coupling most probably occurs at the ISA1-ISA2 interface with IBA57 recruiting apo-target proteins to the complex.

Gene Ontology: protein maturation (GO:0051604); iron-sulfur cluster assembly complex (GO:1990229); mitochondrion (GO:0005739)